Organism: Homo sapiens
Source: CORUM
Purification: electron microscopy
Reference: PMID 27519411

Subunits (4):
- LYRM4 (LYR motif containing 4): LYR motif-containing protein 4; 24 copies
- ISCU (iron-sulfur cluster assembly enzyme): Iron-sulfur cluster assembly enzyme ISCU; 24 copies
- NFS1 (NFS1 cysteine desulfurase): Cysteine desulfurase; 24 copies
- FXN (frataxin): Frataxin, mitochondrial; 24 copies

Complex: FXN42-ISD11-ISCU-NFS1 complex
This complex consists of a central roughly cubic [FXN]24-[ISCU]24 sub-complex with one symmetric ISCU trimer bound on top of one symmetric FXN trimer at each of its eight vertices.
Synonyms: Iron-sulfur cluster assembly complex
Functions: mitochondrion; iron-sulfur cluster assembly
